Organism: Homo sapiens
Specific function: May play a role in innate immunity in mouth, nose and lungs. Binds bacterial lipopolysaccharide (LPS) and modulates the cellular responses to LPS.
Domains: LBP_BPI_CETP (PF01273), LBP_BPI_CETP_C (PF02886)

Associated metabolites:
Lipopolysaccharide

Gene Ontology:
Biological process: innate immune response in mucosa; negative regulation of toll-like receptor 4 signaling pathway; antimicrobial humoral response
Cellular component: extracellular vesicular exosome; extracellular region
Molecular function: lipid binding

References:
PMID 14702039, PMID 15489334, PMID 11780052, PMID 12975309, PMID 11971875, PMID 21900486

Protein: BPI fold-containing family B member 1 (gene BPIFB1, UniProt Q8TDL5, HMDBP13787); also called Long palate, lung and nasal epithelium carcinoma-associated protein 1, von Ebner minor salivary gland protein, VEMSGP